RHEA:52028: jasmonoyl-L-amino acid hydrolase

Enzyme classification: EC 3.5.1.127, jasmonoyl-L-amino acid hydrolase
Equation: a jasmonyl-L-amino acid + H2O = a jasmonate + an L-alpha-amino acid
Left side:
- a jasmonyl-L-amino acid [N-jasmonyl-L-α-amino acid anion]: CHEBI:136183; formula C14H19NO4R, charge -1; SMILES *[C@H](NC(=O)CC1CCC(=O)C1C/C=C\CC)C(=O)[O-]
- H2O [water]: CHEBI:15377; formula H2O, charge 0; SMILES O
Right side:
- a jasmonate [jasmonic acid anion]: CHEBI:136184; formula C12H17O3, charge -1; SMILES CC/C=C\CC1C(=O)CCC1CC(=O)[O-]
- an L-alpha-amino acid [L-α-amino acid zwitterion]: CHEBI:59869; formula C2H4NO2R, charge 0; SMILES *[C@H]([NH3+])C(=O)[O-]
Reaction SMILES (left to right): *[C@H](NC(=O)CC1CCC(=O)C1C/C=C\CC)C(=O)[O-].[H]O[H]>>CC/C=C\CC1C(=O)CCC1CC(=O)[O-].*[C@H]([NH3+])C(=O)[O-]
Status: approved, chemically balanced.
Cross-references: MetaCyc RXN-18493; KEGG R11622
General form of 2 reaction(s):
- L-isoleucine-(+)-7-isojasmonate + H2O = (+)-7-isojasmonate + L-isoleucine (RHEA:52032)
- L-isoleucine-(+)-12-hydroxy-7-isojasmonate + H2O = tuberonate + L-isoleucine (RHEA:52036)

Enzymes curated in Swiss-Prot (2 proteins, 1 organisms):
- Arabidopsis thaliana (Mouse-ear cress): ILL4, IAA-amino acid hydrolase ILR1-like 4 (O04373; experimental; PMID:24052260); ILL6, IAA-amino acid hydrolase ILR1-like 6 (Q8VYX0; experimental; PMID:24052260)

Literature: PMID:24052260
